Compound: Strontium cation
KEGG compound C13884
Also called: Sr2+; Strontium(2+); Strontium ion

[Properties]
* Formula: Sr
* Exact mass: 87.9056
* Mol weight: 87.62

[Cross-references]
* CAS: 22537-39-9
* PubChem: 854129
* PDB-CCD: SR[PDBj]
* NIKKAJI: J300.924F
